A compound

Properties:
* Formula: C5H6O5
* Exact mass: 146.0215
* Mol weight: 146.10

Reactions:
* this compound <=> 2-Oxobutanoate + CO2 (R00995, EC 4.1.1.112)
* L-threo-3-Methylaspartate + 2-Oxoglutarate <=> this compound + L-Glutamate (R04269)

Pathways:
* C5-Branched dibasic acid metabolism (map00660)

This compound is Methyloxaloacetate.
KEGG compound C06030

Cross-references:
* PubChem: 8302
* NIKKAJI: J2.760.963E
